tshz2 (ZFIN:ZDB-GENE-100322-2)
GO-CAM causal activity model. Organism: Danio rerio.

Annotated activities:
- tshz2 acts causally upstream of or within embryonic cranial skeleton morphogenesis [PMID 23559552]